Reaction: 3 H2O + 6 Oxidized ferredoxin + Hydrogen sulfide <-> 6 Reduced ferredoxin + Sulfite (SABIO-RK)

Zea mays: sulfite reductase (ferredoxin) (EC 1.8.7.1).
  Sulfite + Reduced ferredoxin => Oxidized ferredoxin + Hydrogen sulfide + H2O; pH 7.5, 30 °C; concentration(unknown compound) 2e-08 M, concentration(Reduced ferredoxin) 0 to 1e-05 M, concentration(Sulfite) 0.0005 M, Vmax 3.167e-08 mol/s, Km(Reduced ferredoxin) 2e-06 M
Zea mays: sulfite reductase (ferredoxin) (EC 1.8.7.1), SIR (O23813), FDX3 (P27788). Source: Comparison of the electrostatic binding sites on the surface of ferredoxin for two ferredoxin-dependent enzymes, ferredoxin-NADP(+) reductase and sulfite reductase (PMID 10506201).
  Reduced ferredoxin + Sulfite => H2O + Hydrogen sulfide + Oxidized ferredoxin; tissue leaf; pH 7.5, 30 °C; Vmax 4.333e-08 mol/s, concentration(Reduced ferredoxin) 0 to 1e-05 M, Km(Reduced ferredoxin) 1.7e-06 M, concentration(unknown compound) 2e-08 M, concentration(Sulfite) 0.0005 M
Zea mays: sulfite reductase (ferredoxin) (EC 1.8.7.1), FDX3 (P27788), SIR (O23813). Source: Comparison of the electrostatic binding sites on the surface of ferredoxin for two ferredoxin-dependent enzymes, ferredoxin-NADP(+) reductase and sulfite reductase (PMID 10506201).
  Reduced ferredoxin + Sulfite => Oxidized ferredoxin + H2O + Hydrogen sulfide; tissue leaf; pH 7.5, 30 °C; concentration(Sulfite) 0.0005 M, concentration(unknown compound) 2e-08 M, Km(Reduced ferredoxin) 4.2e-06 M, concentration(Reduced ferredoxin) 0 to 1e-05 M, Vmax 1.667e-08 mol/s